PPWD1 (Homo sapiens): relations recorded in HumanCyc
Pathway Commons derived these pairs by rule from the database's reactions. Any PMIDs belong to those reactions, and may not test the pair.

PPWD1 controls consumption of peptidylproline (omega=180).
PPWD1 controls production of peptidylproline (omega=0).